Organism: Homo sapiens

Complexes listed under this subunit:
[this subunit] x2 [PDB; PDB:5ybd, PDB:5ybc]

Subunit: ERG